17B Estradiol Rescued Immature Rat Brain against Glutamate-Induced Oxidative Stress and Neurodegeneration via Regulating Nrf2/HO-1 and MAP-Kinase Signaling Pathway
17-β Estradiol Rescued Immature Rat Brain against Glutamate-Induced Oxidative Stress and Neurodegeneration via Regulating Nrf2/HO-1 and MAP-Kinase Signaling Pathway. Ibrahim Khan, et al. Antioxidants (Basel). 2021 Jun;10(6):892. PMC8229583, F7

The graphical representation of the neuroprotective mechanism of estradiol against glutamate-induced neurodegeneration in developing rat brain. Exogenous glutamate (single subcutaneous injection of 10 mg/kg) treatment increased brain oxidative stress associated with the dysregulated MAP kinase pathway mediated neuroinflammation, synapse loss and neurodegeneration in postnatal 7-day rat brain. Co-administration of 17β-estradiol with glutamate alleviated glutamate-induced neurodegeneration in the developing rats.

Automatic matches of the figure's words to Homo sapiens gene names (unchecked): LPO, BAX, GFAP, SYP
